Reaction: delta-staphylobilin (MNXM1100363) + formaldehyde (MNXM1364673) + Fe(2+) (MNXM1370983) + 5 Acceptor (MNXM8975) + 4 H2O (WATER) = 5 Reduced acceptor (MNXM1102419) + heme b (MNXM249) + 4 O2 (MNXM735438)
Not balanced or not checked.
Compounds:
- delta-staphylobilin (MNXM1100363; chebi:74361), C33H32N4O7, charge -2, SMILES C=CC1=C(C(=O)C2=C(C)C(CCC(=O)[O-])=C(/C=C3\NC(=O)C(C)=C3CCC(=O)[O-])N2)NC(/C=C2\NC(=O)C(C)=C2C=C)=C1C
- formaldehyde (MNXM1364673; chebi:16842), CH2O, charge 0, SMILES [H]C([H])=O
- Fe(2+) (MNXM1370983; chebi:29033), Fe, charge 2, SMILES [Fe+2]
- Acceptor (MNXM8975; keggC:C00028)
- H2O (WATER; mnx:WATER), H2O, charge 0, SMILES [H]O[H]
- Reduced acceptor (MNXM1102419; keggC:C00030)
- heme b (MNXM249; chebi:60344), C34H30FeN4O4, charge -2, SMILES C=CC1=C(C)C2=CC3=C(C=C)C(C)=C4C=C5C(C)=C(CCC(=O)[O-])C6=[N+]5[Fe-2]5(N7C(=CC1=[N+]25)C(C)=C(CCC(=O)[O-])C7=C6)N43
- O2 (MNXM735438; chebi:15379), O2, charge 0, SMILES O=O

The same reaction in each source database:
- KEGG: Heme + 5 Reduced acceptor + 4 Oxygen <=> 5-Oxo-delta-bilirubin + Fe2+ + Formaldehyde + 5 Acceptor + 4 H2O

Names: protoheme,hydrogen-donor:oxygen oxidoreductase (delta-methene-oxidizing, hydroxylating); heme oxygenase (staphylobilin-producing)
EC numbers: 1.14.99.48 (heme oxygenase (staphylobilin-producing))
Source identifiers: KEGG R10468
MetaNetX MNXR113807
